MNXR151604: Acyl-CoA-Carboxylase

Reaction: CO2 (MNXM13) + Hexacosanoyl-CoA (MNXM727223) = Carboxy hexacosanoyl-CoA (MNXM2219)
Not balanced or not checked.

The same reaction in each source database:
- ModelSEED rxn13423 (Acyl-CoA-Carboxylase; ACCC): CO2 + Hexacosanoyl-CoA = H+ + carboxy hexacosanoyl-CoA
